A compound

Properties
Formula: C12H5Cl5O
Exact mass: 339.8783
Mol weight: 342.4325

The compound described above: 2',3,3',4',5-Pentachloro-4-biphenylol
KEGG compound C14729

Cross-references
CAS: 149589-55-9
PubChem: 17395728
PDB-CCD: NE1[PDBj]
NIKKAJI: J550.196B
